Usp9x: innate immunity interactions
Curated in InnateDB. Organism: Mus musculus.

Eed interacts with Usp9x (physical association). coimmunoprecipitation, stem cell, embryo, PMID 24457600; affinity chromatography technology, PMID 24457600